KLHL32
Organism: Homo sapiens
Identifier: Q96NJ5
Protein name: Kelch-like protein 32

Regulation collected from pathway and interaction resources:
CREB1 (Cyclic AMP-responsive element-binding protein 1) activates KLHL32 [SPIKE; PMID 20864035]
AR (Androgen receptor) regulates transcription of KLHL32 [HTRIdb; PMID 20610535]

Intercellular roles and location: intracellular